Type: protein
Organism: Homo sapiens

Curated causal relations that act on it:
Ub:E2 (complex: E2 conjugating enzyme, Ubiquitin) up-regulates the activity of [this protein] by ubiquitination.
  Evidence (PMID 34199813; Homo sapiens): The ubiquitination process is mediated sequentially by three classes of enzymes consisting of a Ub-activating enzyme E1, a Ub-conjugating enzyme E2, and a Ub ligase E3. Ub is first activated by E1 in an adenosine 5′-triphosphate (ATP)-dependent manner t

Regulated entity: TRIM49D1
Identifier: C9J1S8
Protein name: Tripartite motif-containing protein 49D